2'-(5-Triphosphoribosyl)-3'-dephospho-CoA
KEGG compound C19771
Also called: 2'-(5-Triphospho-alpha-D-ribosyl)-3'-dephospho-CoA

Properties:
Formula: C26H46N7O26P5S
Exact mass: 1059.0901
Mol weight: 1059.61

Reactions:
ATP + Dephospho-CoA <=> 2'-(5-Triphosphoribosyl)-3'-dephospho-CoA + Adenine (R09675, EC 2.4.2.52)
2'-(5-Triphosphoribosyl)-3'-dephospho-CoA + Apo-[acyl-carrier protein] <=> Acyl-carrier protein + Diphosphate (R10706, EC 2.7.7.61, 2.7.7.66)

Cross-references:
PubChem: 135626238
